psymberin, irciniastatin B biosynthetic gene cluster from uncultured bacterium psy1 (MIBiG BGC0001110)

Organism: uncultured bacterium psy1 (NCBI taxon 693111)
Biosynthetic class: NRPS, Type I; PKS, Trans-AT type I
Locus: FJ823461.1. Evidence linking the locus to the compound: Enzymatic assays
Annotation: completeness complete, quality questionable.

Psymberin harbors an isocoumarin group, hence it is cyclized and contains a lactone. However, it is not a macrolactone.

Compounds
- psymberin: C31H47NO11, 609.3149 Da; SMILES CC1=C2C[C@@H](OC(=O)C2=C(C=C1O)O)[C@H](C)[C@H](C[C@@H]3C([C@@H](C[C@H](O3)[C@@H](NC(=O)[C@H]([C@H](CC(=C)C)OC)O)OC)O)(C)C)O; bioactivity: cytotoxic, surfactant; database ids pubchem:11456257, pubchem:11692946
- irciniastatin B: C31H45NO11, 607.2993 Da; SMILES CC1=C(C=C(C2=C1C[C@@H](OC2=O)[C@H](C)[C@H](C[C@@H]3C(C(=O)C[C@H](O3)[C@@H](NC(=O)[C@H]([C@H](CC(=C)C)OC)O)OC)(C)C)O)O)O; bioactivity: cytotoxic; database ids pubchem:66575256

Assembly line
Module 0 on ADA82581.1 (PKS modular starter): acyltransferase - ACP
Module 1 on ADA82581.1 (PKS trans at): ketosynthase - ACP
Module 2 on ADA82581.1 (PKS trans at): ketosynthase - ketoreductase - ACP
Module 3 on ADA82585.1 (PKS trans at): ketosynthase - methyltransferase - ACP
Module 4 on ADA82585.1 (NRPS type1): condensation (LCL) - adenylation selecting glycine [Sequence-based prediction]
Module 5 on ADA82585.1 (PKS trans at): ketosynthase - ketoreductase - ACP
Module 6 on ADA82585.1 (PKS trans at): ketosynthase - ketoreductase - methyltransferase - ACP
Module 7 on ADA82585.1 (PKS trans at): ketosynthase - ketoreductase - dehydratase - Pyran synthase - ACP
Module 8 on ADA82585.1 (PKS trans at): ketosynthase - ketoreductase - methyltransferase - ACP
Module 9 on ADA82585.1 (PKS trans at): ketosynthase - ketoreductase - ACP
Module 10 on ADA82585.1 (PKS trans at): ketosynthase - methyltransferase - ACP
Module 11 on ADA82585.1 (PKS trans at): ketosynthase - ACP
Module 12 on ADA82585.1 (PKS trans at): ketosynthase - dehydratase - ACP

Genes, in cluster order
- ADA82578.1: zinc-dependent hydrolase. predicted role: biosynthetic, additional
- ADA82579.1: adenylosuccinate synthetase
- ADA82580.1: transposase
- ADA82581.1: trans-AT polyketide synthase. predicted role: biosynthetic; domain order GNAT - PP-binding - PKS_KS(Trans-AT-KS) - ECH - ACP_beta - PKS_KS(Trans-AT-KS) - Trans-AT_docking - PKS_KR - ACP
- ADA82582.1: methyltransferase. predicted role: biosynthetic, additional; domain order oMT
- ADA82583.1: PedK-like protein. predicted role: biosynthetic, additional; domains PhyH
- ADA82594.1: transposase
- ADA82584.1: transposase
- ADA82585.1: hybrid trans-AT polyketide synthase - nonribosomal peptide synthetase. predicted role: biosynthetic; domain order PKS_KS(Trans-AT-KS) - Trans-AT_docking - oMT - PP-binding - Condensation_LCL - AMP-binding - PCP - PKS_KS(Trans-AT-KS) - Trans-AT_docking - PKS_KR - PKS_PP - PKS_KS(Trans-AT-KS) - Trans-AT_docking - PKS_KR - cMT - PKS_PP - PKS_KS(Trans-AT-KS) - Trans-AT_docking - PKS_DH2 - PS - PKS_KR - ACP - PKS_KS(Trans-AT-KS) - Trans-AT_docking - PKS_KR - cMT - ACP - PKS_KS(Trans-AT-KS) - Trans-AT_docking - PKS_KR - PP-binding - PKS_KS(Trans-AT-KS) - Trans-AT_docking - cMT - PP-binding - PKS_KS(Trans-AT-KS) - Trans-AT_docking - ACP - PKS_KS(Hybrid-KS) - PKS_DH - PKS_PP - Thioesterase
- ADA82586.1: phosphoenolpyruvate synthase, beta and gamma subunit
- ADA82587.1: phosphoesterase. predicted role: biosynthetic, additional
- ADA82588.1: phosphoenolpyruvate synthase alpha subunit. predicted role: biosynthetic, additional; domains PPDK_N
- ADA82589.1: acyltransferase. predicted role: biosynthetic; domain order PKS_AT
- ADA82596.1: 3-hydroxy-3-methylglutaryl-CoA synthase family. predicted role: biosynthetic, additional
- ADA82590.1: crotonase superfamily. predicted role: biosynthetic, additional; domain order ECH
- ADA82591.1: flavin-dependent oxidoreductase. predicted role: other
- ADA82592.1: acylcarrierprotein. predicted role: biosynthetic, additional; domains PP-binding
- ADA82593.1: 3-oxoacyl ACP synthase. predicted role: biosynthetic; domain order PKS_KS(Iterative-KS)
- ADA82595.1: transport ATPase. predicted role: other

References: PMID 19448639, PMID 15176791, PMID 23088155, PMID 24105772, PMID 25529827, PMID 23212972, PMID 14971894